Streptomycin biosynthesis; rn00523 Polyketide sugar unit biosynthesis; rn01055 Biosynthesis of vancomycin group antibiotics; rn01100 Metabolic pathways; rn01110 Biosynthesis of secondary metabolites in Acinetobacter baumannii ATCC 19606 = CIP 70.34 = JCM 6841
Subsystem of Curated model of A. baumannii ATCC 19606 (BioModels MODEL2406250008), a genome-scale metabolic model of Acinetobacter baumannii ATCC 19606 = CIP 70.34 = JCM 6841. It holds 1 reaction.

- dTDP-glucose => dTDP-4-oxo-6-deoxy-D-glucose + H2O in the cytoplasm. dTDPglucose 4,6-hydro-lyase (EC 4.2.1.46), no gene assigned.